Drug: Bevacizumab (USAN)
KEGG drug D06409
Also called: Bevacizumab (genetical recombination) (JAN); Bevacizumab (genetical recombination) [Bevacizumab biosimilar 1] (JAN); Bevacizumab (genetical recombination) [Bevacizumab biosimilar 2] (JAN); Bevacizumab (genetical recombination) [Bevacizumab biosimilar 3] (JAN); Bevacizumab (genetical recombination) [Bevacizumab biosimilar 4] (JAN); Bevacizumab-awwb; Bevacizumab-bvzr; Bevacizumab-maly; Bevacizumab-adcd; Bevacizumab-tnjn; Bevacizumab-nwgd; Bevacizumab-vikg; Avastin (TN); Alymsys (TN); Lytenava (TN); Mvasi (TN); Vegzelma (TN); Zirabev (TN)

Properties
- Formula: C6638H10160N1720O2108S44
- Exact mass: 149104.8408
- Mol weight: 149196.88
- Type: Monoclonal antibody

Efficacy
- Antineoplastic, Angiogenesis inhibitor, Anti-VEGF antibody

Diseases
- Colorectal cancer
- Non-squamous non-small cell lung cancer
- Glioblastoma
- Renal cell carcinoma
- Cervical cancer
- Epithelial ovarian cancer
- Fallopian tube cancer
- Primary peritoneal cancer
- Hepatocellular carcinoma
- Neovascular (wet) age-related macular degeneration

Targets
- VEGFA

Pathways of the targets
- VEGF signaling pathway (hsa04370)
- Pathways in cancer (hsa05200)
- Renal cell carcinoma (hsa05211)

Classification
- Anatomical Therapeutic Chemical (ATC) classification > L ANTINEOPLASTIC AND IMMUNOMODULATING AGENTS > L01 ANTINEOPLASTIC AGENTS > L01F MONOCLONAL ANTIBODIES AND ANTIBODY DRUG CONJUGATES > L01FG VEGF/VEGFR (Vascular Endothelial Growth Factor / -Receptor) inhibitors > L01FG01 Bevacizumab
- Anatomical Therapeutic Chemical (ATC) classification > S SENSORY ORGANS > S01 OPHTHALMOLOGICALS > S01L OCULAR VASCULAR DISORDER AGENTS > S01LA Antineovascularisation agents > S01LA08 Bevacizumab
- USP drug classification > Antineoplastics > Monoclonal Antibody/Antibody-Drug Conjugate > Anti-VEGF Antibodies > Bevacizumab
- Therapeutic category of drugs in Japan > 4  Agents affecting cellular function > 42  Antineoplastics > 429  Miscellaneous > 4291  Other Antitumors
- Target-based classification of drugs > Signaling molecules and receptors > Cytokines > Growth factors (RTK-binding) > VEGFA
- New drug approvals in the USA [br08319.html] > New molecular entities and new therapeutic biological products
- New drug approvals in Europe [br08329.html] > European public assessment reports (EPAR) authorised medicine
- New drug approvals in Japan [br08318.html] > Drugs with new active ingredients
- New drug approvals in the USA, Europe and Japan [br08328.html] > Approval dates by FDA, EMA and PMDA

Comment
- Therapeutic category: 4291
- ATC code: L01FG01 S01LA08
- Product: D06409<JP/US>

Cross-references
- CAS: 216974-75-3
- PubChem: 47208066
- J-GLOBAL: J2.239.973J
